Organism: Halalkalibacterium halodurans (strain ATCC BAA-125 / DSM 18197 / FERM 7344 / JCM 9153 / C-125) (Bacillus halodurans)

Sub-pathway: 5-amino-1-(5-phospho-D-ribosyl)imidazole from N(2)-formyl-N(1)-(5-phospho-D-ribosyl)glycinamide
Step 1 of 2: Phosphoribosylformylglycinamidine synthase subunit PurL, gene purL (BH0629), UniProt Q9KF57, EC 6.3.5.3
  N(2)-formyl-N(1)-(5-phospho-beta-D-ribosyl)glycinamide + L-glutamine + ATP + H2O = 2-formamido-N(1)-(5-O-phospho-beta-D-ribosyl)acetamidine + L-glutamate + ADP + phosphate + H(+) [RHEA:17129]
  Location: Cytoplasm
  Evidence for the pathway: by sequence model
Step 1 of 2: Phosphoribosylformylglycinamidine synthase subunit PurQ, gene purQ (BH0628), UniProt Q9KF58, EC 6.3.5.3, 3.5.1.2
  N(2)-formyl-N(1)-(5-phospho-beta-D-ribosyl)glycinamide + L-glutamine + ATP + H2O = 2-formamido-N(1)-(5-O-phospho-beta-D-ribosyl)acetamidine + L-glutamate + ADP + phosphate + H(+) [RHEA:17129]
  L-glutamine + H2O = L-glutamate + NH4(+) [RHEA:15889]
  Location: Cytoplasm
  Function: Part of the phosphoribosylformylglycinamidine synthase complex involved in the purines biosynthetic pathway. Catalyzes the ATP-dependent conversion of formylglycinamide ribonucleotide (FGAR) and glutamine to yield formylglycinamidine ribonucleotide (FGAM) and glutamate. The FGAM synthase complex is composed of three subunits. PurQ produces an ammonia molecule by converting glutamine to glutamate. PurL transfers the ammonia molecule to FGAR to form FGAM in an ATP-dependent manner. PurS interacts with PurQ and PurL and is thought to assist in the transfer of the ammonia molecule from PurQ to PurL.
  Evidence for the pathway: by sequence model
Step 2 of 2: Phosphoribosylformylglycinamidine cyclo-ligase, gene purM (BH0631), UniProt Q9KF55, EC 6.3.3.1
  2-formamido-N(1)-(5-O-phospho-beta-D-ribosyl)acetamidine + ATP = 5-amino-1-(5-phospho-beta-D-ribosyl)imidazole + ADP + phosphate + H(+) [RHEA:23032]
  Location: Cytoplasm
  Evidence for the pathway: by sequence model

Sub-pathway: 5-amino-1-(5-phospho-D-ribosyl)imidazole-4-carboxamide from 5-amino-1-(5-phospho-D-ribosyl)imidazole-4-carboxylate
Step 1 of 2: Phosphoribosylaminoimidazole-succinocarboxamide synthase, gene purC (BH0626), UniProt Q9KF60, EC 6.3.2.6
  5-amino-1-(5-phospho-D-ribosyl)imidazole-4-carboxylate + L-aspartate + ATP = (2S)-2-[5-amino-1-(5-phospho-beta-D-ribosyl)imidazole-4-carboxamido]succinate + ADP + phosphate + 2 H(+) [RHEA:22628]
  Evidence for the pathway: by sequence model

Sub-pathway: 5-formamido-1-(5-phospho-D-ribosyl)imidazole-4-carboxamide from 5-amino-1-(5-phospho-D-ribosyl)imidazole-4-carboxamide (10-formyl THF route)
Step 1 of 1: Bifunctional purine biosynthesis protein PurH, gene purH (BH0633), UniProt Q9KF53, EC 2.1.2.3, 3.5.4.10
  (6R)-10-formyltetrahydrofolate + 5-amino-1-(5-phospho-beta-D-ribosyl)imidazole-4-carboxamide = 5-formamido-1-(5-phospho-D-ribosyl)imidazole-4-carboxamide + (6S)-5,6,7,8-tetrahydrofolate [RHEA:22192]
  IMP + H2O = 5-formamido-1-(5-phospho-D-ribosyl)imidazole-4-carboxamide [RHEA:18445]
  Evidence for the pathway: by sequence model

Sub-pathway: IMP from 5-formamido-1-(5-phospho-D-ribosyl)imidazole-4-carboxamide
Step 1 of 1: Bifunctional purine biosynthesis protein PurH, gene purH (BH0633), UniProt Q9KF53, EC 2.1.2.3, 3.5.4.10
  (6R)-10-formyltetrahydrofolate + 5-amino-1-(5-phospho-beta-D-ribosyl)imidazole-4-carboxamide = 5-formamido-1-(5-phospho-D-ribosyl)imidazole-4-carboxamide + (6S)-5,6,7,8-tetrahydrofolate [RHEA:22192]
  IMP + H2O = 5-formamido-1-(5-phospho-D-ribosyl)imidazole-4-carboxamide [RHEA:18445]
  Evidence for the pathway: by sequence model

Sub-pathway: N(1)-(5-phospho-D-ribosyl)glycinamide from 5-phospho-alpha-D-ribose 1-diphosphate
Step 2 of 2: Phosphoribosylamine--glycine ligase, gene purD (BH0634), UniProt Q9KF52, EC 6.3.4.13
  5-phospho-beta-D-ribosylamine + glycine + ATP = N(1)-(5-phospho-beta-D-ribosyl)glycinamide + ADP + phosphate + H(+) [RHEA:17453]
  Cofactors: Mg(2+), Mn(2+)
  Evidence for the pathway: by sequence model

Pathway: IMP biosynthesis via de novo pathway (purine metabolism) in Halalkalibacterium halodurans (strain ATCC BAA-125 / DSM 18197 / FERM 7344 / JCM 9153 / C-125) (Bacillus halodurans).
